Curated chemical-gene interactions, Comparative Toxicogenomics Database
Organism: Homo sapiens

Effects on cell and tissue processes:
- [Ribavirin affects carboxylic acid metabolic process] which results in decreased abundance of the compound, in Lung, Cell Line, Tumor (PMID 36529159)
- [bisphenol AF affects dicarboxylic acid metabolic process] which results in decreased abundance of the compound, in Hep G2 Cells (PMID 37094511)

Compound: Meglutol (MeSH D015093)
